Organism: Homo sapiens

Regulation collected from pathway and interaction resources:
- Signalling regulators without a cited paper, each inhibits [this gene product]: ATXN1L, HES1, NRARP, RABGAP1L, SPEN, TBPL2 [KEGG]; CIR1, CTBP1, CTBP2, HDAC1, HDAC2, NCOR2 [Wang]
- Signalling regulators without a cited paper, each activates [this gene product]: CREBBP, EP300, KAT2A, KAT2B, MAML1, MAML2, MAML3, NOTCH2, NOTCH3, NOTCH4 [Wang]; NOTCH1 [KEGG, Wang]
- Binding partners, no direction known: HES1 [KEGG]; HEY1 [KEGG]; NRARP [KEGG]; PTCRA [KEGG]; RABGAP1L [KEGG]; RABGAP1L [KEGG]; SNW1 [KEGG, Wang]

Intercellular roles and location: intracellular

Target: RBPJL
Identifier: Q9UBG7
Protein name: Recombining binding protein suppressor of hairless-like protein